# Malate dehydrogenase, cytoplasmic (gene MDH1, UniProt Q3T145, BMDBP00620)

Organism: Bos taurus
Type: enzyme
EC: 1.1.1.37, 1.1.1.-
General function: Energy production and conversion

## Reactions
Oxalacetic acid + Hydrogen + NADPH => NAD + L-Malic acid

## Associated metabolites
Oxalacetic acid; NAD; NADH

## Pathways
LPS and Citrate Signaling and Inflammation (SMP0120946); Pyruvate Metabolism (SMP0087231); Transfer of Acetyl Groups into Mitochondria (SMP0087254); Warburg Effect (SMP0087270)